Reaction catalysed:
- N(6)-[(R)-lipoyl]-L-lysyl-[protein] + 2-oxoglutarate + H(+) = N(6)-[(R)-S(8)-succinyldihydrolipoyl]-L-lysyl-[protein] + CO2
Rhea reactions: N(6)-[(R)-lipoyl]-L-lysyl-[protein] + 2-oxoglutarate + H(+) = N(6)-[(R)-S(8)-succinyldihydrolipoyl]-L-lysyl-[protein] + CO2 (RHEA:12188)
Cofactors recorded on its proteins: thiamine diphosphate (105), Mg(2+) (34)
Pathways recorded on its proteins:
- Carbohydrate metabolism; tricarboxylic acid cycle; succinyl-CoA from 2-oxoglutarate (dehydrogenase route) (14)
- Carbohydrate metabolism; tricarboxylic acid cycle; succinate from 2-oxoglutarate (transferase route) (13)

Swiss-Prot proteins (105 in 101 organisms):
- Azotobacter vinelandii: sucA (P20707)
- Bacillus anthracis: odhA (Q81TK1)
- Bacillus anthracis (strain A0248): odhA (C3P487)
- Bacillus anthracis (strain CDC 684 / NRRL 3495): odhA (C3LAU3)
- Bacillus cereus (strain 03BB102): odhA (C1ELG5)
- Bacillus cereus (strain AH187): odhA (B7I0H2)
- Bacillus cereus (strain AH820): odhA (B7JEU9)
- Bacillus cereus (strain ATCC 10987 / NRS 248): odhA (Q73BN8)
- Bacillus cereus (strain ATCC 14579 / DSM 31 / CCUG 7414 / JCM 2152 / NBRC 15305 / NCIMB 9373 / NCTC 2599 / NRRL B-3711): odhA (Q81GF2)
- Bacillus cereus (strain B4264): odhA (B7HH19)
- Bacillus cereus (strain G9842): odhA (B7IM94)
- Bacillus cereus (strain Q1): odhA (B9IU58)
- Bacillus cereus (strain ZK / E33L): odhA (Q63EB1)
- Bacillus cytotoxicus (strain DSM 22905 / CIP 110041 / 391-98 / NVH 391-98): odhA (A7GMD4)
- Bacillus licheniformis (strain ATCC 14580 / DSM 13 / JCM 2505 / CCUG 7422 / NBRC 12200 / NCIMB 9375 / NCTC 10341 / NRRL NRS-1264 / Gibson 46): odhA (Q65IH4)
- Bacillus mycoides (strain KBAB4) (Bacillus weihenstephanensis): odhA (A9VJX9)
- Bacillus pumilus (strain SAFR-032): odhA (A8FE66)
- Bacillus subtilis (strain 168): odhA (P23129)
- Bacillus thuringiensis subsp. konkukian (strain 97-27): odhA (Q6HLS8)
- Bacillus velezensis (strain DSM 23117 / BGSC 10A6 / LMG 26770 / FZB42) (Bacillus amyloliquefaciens subsp. plantarum): odhA (A7Z5J9)
- Bos taurus (Bovine): OGDH (Q148N0)
- Brucella abortus (strain 2308): sucA (Q2YLS2)
- Brucella abortus (strain S19): sucA (B2S877)
- Brucella abortus biovar 1 (strain 9-941): sucA (Q57AX5)
- Brucella anthropi (strain ATCC 49188 / DSM 6882 / CCUG 24695 / JCM 21032 / LMG 3331 / NBRC 15819 / NCTC 12168 / Alc 37) (Ochrobactrum anthropi): sucA (A6WXF0)
- Brucella canis (strain ATCC 23365 / NCTC 10854 / RM-666): sucA (A9M8Q9)
- Brucella melitensis biotype 1 (strain ATCC 23456 / CCUG 17765 / NCTC 10094 / 16M): sucA (Q8YJE4)
- Brucella melitensis biotype 2 (strain ATCC 23457): sucA (C0RFG8)
- Brucella ovis (strain ATCC 25840 / 63/290 / NCTC 10512): sucA (A5VSQ0)
- Brucella suis (strain ATCC 23445 / NCTC 10510): sucA (B0CIS7)
- Brucella suis biovar 1 (strain 1330): sucA (Q8FYF7)
- Buchnera aphidicola subsp. Acyrthosiphon pisum (strain APS) (Acyrthosiphon pisum symbiotic bacterium): sucA (P57388)
- Buchnera aphidicola subsp. Baizongia pistaciae (strain Bp): sucA (Q89AJ7)
- Buchnera aphidicola subsp. Schizaphis graminum (strain Sg): sucA (Q8K9N3)
- Caenorhabditis briggsae: ogdh-1 (Q623T0)
- Caenorhabditis elegans: ogdh-1 (O61199)
- Corynebacterium glutamicum (strain ATCC 13032 / DSM 20300 / JCM 1318 / BCRC 11384 / CCUG 27702 / LMG 3730 / NBRC 12168 / NCIMB 10025 / NRRL B-2784 / 534): odhA (Q8NRC3)
- Coxiella burnetii (strain RSA 493 / Nine Mile phase I): sucA (P51056)
- Cupriavidus necator (strain ATCC 17699 / DSM 428 / KCTC 22496 / NCIMB 10442 / H16 / Stanier 337) (Ralstonia eutropha): odhA (Q59106)
- Dictyostelium discoideum (Social amoeba): ogdh (Q54JE4)
- Escherichia coli (strain K12): sucA (P0AFG3)
- Escherichia coli O157:H7: sucA (P0AFG5)
- Escherichia coli O6:H1 (strain CFT073 / ATCC 700928 / UPEC): sucA (P0AFG4)
- Exiguobacterium sp. (strain ATCC BAA-1283 / AT1b): odhA (C4L3W2)
- Geobacillus kaustophilus (strain HTA426): odhA (Q5L172)
- Geobacillus sp. (strain WCH70): odhA (C5D802)
- Haemophilus influenzae (strain ATCC 51907 / DSM 11121 / KW20 / Rd): sucA (P45303)
- Halalkalibacterium halodurans (strain ATCC BAA-125 / DSM 18197 / FERM 7344 / JCM 9153 / C-125) (Bacillus halodurans): odhA (Q9KAT1)
- Homo sapiens (Human): OGDH (Q02218), OGDHL (Q9ULD0)
- Leptospira interrogans serogroup Icterohaemorrhagiae serovar Lai (strain 56601): sucA (Q8F6S7)
- Leptospira interrogans serogroup Icterohaemorrhagiae serovar copenhageni (strain Fiocruz L1-130): sucA (Q72PJ7)
- Macaca fascicularis (Crab-eating macaque) (Cynomolgus monkey): OGDH (Q60HE2)
- Mesocricetus auratus (Golden hamster): OGDH (P86231)
- Mus musculus (Mouse): Ogdh (Q60597)
- Mycobacterium bovis (strain ATCC BAA-935 / AF2122/97): kgd (Q7U0A6)
- Mycobacterium bovis (strain BCG / Pasteur 1173P2): kgd (A1KI36)
- Mycobacterium leprae (strain TN): kgd (Q9CC97)
- Mycobacterium sp. (strain JLS): kgd (A3Q3N5)
- Mycobacterium sp. (strain KMS): kgd (A1UK81)
- Mycobacterium sp. (strain MCS): kgd (Q1B4V6)
- Mycobacterium tuberculosis (strain ATCC 25177 / H37Ra): kgd (A5U1U6)
- Mycobacterium tuberculosis (strain ATCC 25618 / H37Rv): kgd (P9WIS5)
- Mycobacterium tuberculosis (strain CDC 1551 / Oshkosh): kgd (P9WIS4)
- Mycobacterium ulcerans (strain Agy99): kgd (A0PVU7)
- Mycolicibacterium paratuberculosis (strain ATCC BAA-968 / K-10) (Mycobacterium paratuberculosis): kgd (Q73WX4)
- Mycolicibacterium smegmatis (strain ATCC 700084 / mc(2)155) (Mycobacterium smegmatis): kgd (A0R2B1)
- Mycolicibacterium vanbaalenii (strain DSM 7251 / JCM 13017 / BCRC 16820 / KCTC 9966 / NRRL B-24157 / PYR-1) (Mycobacterium vanbaalenii): kgd (A1TDK2)
- Oceanobacillus iheyensis (strain DSM 14371 / CIP 107618 / JCM 11309 / KCTC 3954 / HTE831): odhA (Q8CUL8)
- Pongo abelii (Sumatran orangutan) (Pongo pygmaeus abelii): OGDH (Q5RCB8), OGDHL (Q5R9L8)
- Rattus norvegicus (Rat): Ogdh (Q5XI78), Ogdhl (D3ZQD3)
- Rickettsia bellii (strain RML369-C): sucA (Q1RHI4)
- Rickettsia conorii (strain ATCC VR-613 / Malish 7): sucA (Q92J42)
- Rickettsia felis (strain ATCC VR-1525 / URRWXCal2) (Rickettsia azadi): sucA (Q4UKI8)
- Rickettsia prowazekii (strain Madrid E): sucA (Q9ZDY3)
- Rickettsia typhi (strain ATCC VR-144 / Wilmington): sucA (Q68XI7)
- Saccharomyces cerevisiae (strain ATCC 204508 / S288c) (Baker's yeast): KGD1 (P20967)
- Schizosaccharomyces pombe (strain 972 / ATCC 24843) (Fission yeast): kgd1 (O74378)
- Shouchella clausii (strain KSM-K16) (Alkalihalobacillus clausii): odhA (Q5WG56)
- Solanum tuberosum (Potato): P81895
- Staphylococcus aureus: odhA (P0C601)
- Staphylococcus aureus (strain COL): odhA (Q5HG06)
- Staphylococcus aureus (strain JH1): odhA (A6U1N4)
- Staphylococcus aureus (strain JH9): odhA (A5ISU5)
- Staphylococcus aureus (strain MRSA252): odhA (Q6GGZ5)
- Staphylococcus aureus (strain MSSA476): odhA (Q6G9E8)
- Staphylococcus aureus (strain MW2): odhA (Q8NWR6)
- Staphylococcus aureus (strain Mu3 / ATCC 700698): odhA (A7X295)
- Staphylococcus aureus (strain Mu50 / ATCC 700699): odhA (Q931R8)
- Staphylococcus aureus (strain N315): odhA (Q99U74)
- Staphylococcus aureus (strain NCTC 8325 / PS 47): odhA (Q2FYM1)
- Staphylococcus aureus (strain Newman): odhA (A6QGW6)
- Staphylococcus aureus (strain USA300 / TCH1516): odhA (A8Z3Z0)
- Staphylococcus aureus (strain USA300): odhA (Q2FH25)
- Staphylococcus aureus (strain bovine RF122 / ET3-1): odhA (Q2YY05)
- Staphylococcus epidermidis (strain ATCC 12228 / FDA PCI 1200): odhA (Q8CP83)
- Staphylococcus epidermidis (strain ATCC 35984 / DSM 28319 / BCRC 17069 / CCUG 31568 / BM 3577 / RP62A): odhA (Q5HPC6)
- Staphylococcus haemolyticus (strain JCSC1435): odhA (Q4L6C4)
- Staphylococcus saprophyticus subsp. saprophyticus (strain ATCC 15305 / DSM 20229 / NCIMB 8711 / NCTC 7292 / S-41): odhA (Q49XM5)
- Sus scrofa (Pig): OGDH (K9IVI1)
- Verticillium dahliae (strain VdLs.17 / ATCC MYA-4575 / FGSC 10137) (Verticillium wilt): VDAG_10018 (G2XIN6)
- Xenopus laevis (African clawed frog): ogdh (Q6P6Z8), ogdhl (Q68EW0)

This is EC 1.2.4.2, oxoglutarate dehydrogenase (succinyl-transferring).
Other names: 2-ketoglutarate dehydrogenase; 2-oxoglutarate dehydrogenase; AKGDH; alpha-ketoglutarate dehydrogenase; alpha-ketoglutaric acid dehydrogenase; alpha-ketoglutaric dehydrogenase; alpha-oxoglutarate dehydrogenase; ketoglutaric dehydrogenase; OGDC; oxoglutarate dehydrogenase; oxoglutarate dehydrogenase (lipoamide)
Class: Oxidoreductases (EC 1.-.-.-) > Acting on the aldehyde or oxo group of donors (EC 1.2.-.-) > With a disulfide as acceptor (EC 1.2.4.-)
Comments:
- It is a component of EC 1.2.1.105 in which multiple copies of it are bound to a core of molecules of EC 2.3.1.61, which also binds multiple copies of EC 1.8.1.4.
- It does not act on free lipoamide or lipoyllysine, but only on the lipoyllysine residue in EC 2.3.1.61.
